oligofectamine
Homo sapiens, Comparative Toxicogenomics Database, MeSH C484027

Oligofectamine results in increased expression of mRNA:
- ALOX5, BCL2A1, CASP8, CDO1, DBF4, DUSP1, EDNRB, EIF2S1, ERCC1, GINS1, GMPS, HSPA4, HSPD1, HYAL2, MET, MMP8, MYC, PFDN4, POU2AF1, POU2F2, PTPRR, RPL32, TCEA2 (PMID 14668052)

Oligofectamine results in decreased expression of mRNA:
- ANXA2, LDHA, RXRA (PMID 14668052)
